Kinetic measurements of one enzymatic reaction
Also curated for: Escherichia coli EC 2.7.7.77 molybdenum cofactor guanylyltransferase (PMID 21081498).

Reaction: apoTorA + MobA-M1-M2 <-> Enzyme-ligand complex (SABIO-RK)